MNXR184848: reaction in the MetaNetX namespace

Reaction: 18-hydroxy-(9Z)-octadecenoate (MNXM5428) + A-LIPID-HYDROPEROXIDE (MNXM730052) = 18-hydroxy-9,10-epoxy-octadecanoate (MNXM5585) + Alcohol (MNXM730847)
Not balanced or not checked.

The same reaction in each source database:
- ModelSEED rxn42893: 18-Hydroxyoleate + A-LIPID-HYDROPEROXIDE = Alcohol + 9,10-Epoxy-18-hydroxystearate
